# MBLAC1
Organism: Homo sapiens
Identifier: A4D2B0
Protein name: Metallo-beta-lactamase domain-containing protein 1

Regulation collected from pathway and interaction resources:
AR (Androgen receptor) regulates transcription of MBLAC1 [HTRIdb; PMID 20610535]
FOXP3 (Forkhead box protein P3) regulates transcription of MBLAC1 [HTRIdb; PMID 20554955]

Intercellular roles and location: intracellular